microRNA: hsa-miR-214-5p
Species: Homo sapiens
Database: DIANA-TarBase

Experimentally supported targets (90):
KIF5B, DOCK1, UNC5CL, SEMA4C, FRY, PRDX1, PRRC2C, NDUFA7, ADGRL2, MOB1B, PSD3, POLR2M, FAM53B, DLGAP4, RGMB, IPO7, CISH, LARP1, PUM2, BAIAP2, MAP4, SH3PXD2A, FUS, BEX1, TMTC1,
HSP90AB1, AHNAK, KIRREL1, STC1, NAPB, WNT5A, AFAP1, TRIP12, FN1, POMK, POLR2A, URM1, CTSB, ZNF207, ZBTB38, ANXA6, KLHL23, CSNK1A1, RIPK1, HNRNPA2B1, ILF3, DDAH1, POLD4, CDCA7L, ENTPD5,
CBS, GOLGA3, MT1G, EDC3, SLC9A7, MYO1C, MPP3, IL6ST, RNF20, ATP11A, FNIP1, PHLDB2, PSMD6, SCAF11, CHMP3, NECTIN1, CEP170, CAND1, ENPP4, CTNNA1, TGOLN2, HAS2, AP1G1, CCDC112, PARP9,
SCG2, PURB, SLC28A3, RBL2, MAST4, CALR, ENO1, SUMO2, RUNX1, MOGS, TAOK2, TM4SF1, PPL, RPL23A, MTRR
